Pathway: L-arginine biosynthesis
Organism: Pseudarthrobacter chlorophenolicus (strain ATCC 700700 / DSM 12829 / CIP 107037 / JCM 12360 / KCTC 9906 / NCIMB 13794 / A6) (Arthrobacter chlorophenolicus)

Class: Amino-acid biosynthesis

Sub-pathway: N(2)-acetyl-L-ornithine from L-glutamate
Step 2 of 4: Acetylglutamate kinase, gene argB (Achl_1499), UniProt B8HGC5, EC 2.7.2.8
  N-acetyl-L-glutamate + ATP = N-acetyl-L-glutamyl 5-phosphate + ADP [RHEA:14629]
  Location: Cytoplasm
  Function: Catalyzes the ATP-dependent phosphorylation of N-acetyl-L-glutamate.
  Evidence for the pathway: by sequence model
Step 3 of 4: N-acetyl-gamma-glutamyl-phosphate reductase, gene argC (Achl_1497), UniProt B8HGC3, EC 1.2.1.38
  N-acetyl-L-glutamate 5-semialdehyde + phosphate + NADP(+) = N-acetyl-L-glutamyl 5-phosphate + NADPH + H(+) [RHEA:21588]
  Location: Cytoplasm
  Evidence for the pathway: by sequence model

Sub-pathway: carbamoyl phosphate from bicarbonate
Step 1 of 1: Carbamoyl phosphate synthase large chain, gene carB (Achl_1999), UniProt B8H8U5, EC 6.3.4.16, 6.3.5.5
  hydrogencarbonate + L-glutamine + 2 ATP + H2O = carbamoyl phosphate + L-glutamate + 2 ADP + phosphate + 2 H(+) [RHEA:18633]
  hydrogencarbonate + NH4(+) + 2 ATP = carbamoyl phosphate + 2 ADP + phosphate + 2 H(+) [RHEA:18029]
  Cofactors: Mg(2+), Mn(2+)
  Function: Large subunit of the glutamine-dependent carbamoyl phosphate synthetase (CPSase). CPSase catalyzes the formation of carbamoyl phosphate from the ammonia moiety of glutamine, carbonate, and phosphate donated by ATP, constituting the first step of 2 biosynthetic pathways, one leading to arginine and/or urea and the other to pyrimidine nucleotides. The large subunit (synthetase) binds the substrates ammonia (free or transferred from glutamine from the small subunit), hydrogencarbonate and ATP and carries out an ATP-coupled ligase reaction, activating hydrogencarbonate by forming carboxy phosphate which reacts with ammonia to form carbamoyl phosphate.
  Evidence for the pathway: by sequence model

Sub-pathway: L-arginine from L-ornithine and carbamoyl phosphate
Step 2 of 3: Argininosuccinate synthase, gene argG (Achl_1503), UniProt B8HGC9, EC 6.3.4.5
  L-citrulline + L-aspartate + ATP = 2-(N(omega)-L-arginino)succinate + AMP + diphosphate + H(+) [RHEA:10932]
  Location: Cytoplasm
  Evidence for the pathway: by sequence model
